Causal activity model. Organism: Homo sapiens.

1. ubiquitin ligase complex scaffold activity, enabled by CUL4A [direct assay: PMID 34065512]
   input: DCAF12 [PMID 34065512]; RBX1 [PMID 34065512]
   occurs in: cytoplasm (part of activated CD4-positive, alpha-beta T cell) [PMID 34065512]
   part of: ubiquitin-dependent protein catabolic process via the C-end degron rule pathway (part of T cell activation) [PMID 34065512]
   directly positively regulates (+) step 2 (DCAF12 ubiquitin-like ligase-substrate adaptor activity) [direct assay: PMID 34065512]
2. ubiquitin-like ligase-substrate adaptor activity, enabled by DCAF12 [direct assay: PMID 29779948, PMID 31267705, PMID 34065512]
   input: MOV10 [PMID 34065512]; RBX1 [PMID 34065512]
   occurs in: cytoplasm (part of activated CD4-positive, alpha-beta T cell) [PMID 34065512]
   part of: ubiquitin-dependent protein catabolic process via the C-end degron rule pathway (part of T cell activation) [PMID 29779948, PMID 31267705, PMID 34065512]
   provides input for step 3 (RBX1 ubiquitin protein ligase activity) [direct assay: PMID 29779948, PMID 31267705, PMID 34065512]
3. ubiquitin protein ligase activity, enabled by RBX1 [direct assay: PMID 22405651]
   input: MOV10 [PMID 34065512]
   occurs in: cytoplasm (part of activated CD4-positive, alpha-beta T cell) [PMID 34065512]
   part of: ubiquitin-dependent protein catabolic process via the C-end degron rule pathway (part of T cell activation) [PMID 34065512]
   directly negatively regulates (-) step 4 (MOV10 5'-3' RNA helicase activity) [direct assay: PMID 22405651]
4. 5'-3' RNA helicase activity, enabled by MOV10 [direct assay: PMID 24726324]
   occurs in: cytosol (part of activated CD4-positive, alpha-beta T cell) [GO_REF:0000024]
   part of: miRNA-mediated gene silencing by mRNA destabilization (part of T cell activation) [PMID 16289642]

Gene products: CUL4A, DCAF12, MOV10, RBX1

Model: DCAF12 controls MOV10 during T cell activation. (Human)